Relations of Homo sapiens IGLV6-57 in Comparative Toxicogenomics Database, through Pathway Commons

IGLV6-57 is affected by folic acid [PMID 21867686]; perfluorononanoic acid [PMID 25812627]; perfluorooctane-1-sulfonic acid [PMID 25812627].